Relations of Homo sapiens KCNQ5 in Comparative Toxicogenomics Database, through Pathway Commons
Gene-to-gene relations here were derived automatically, often by joining two papers through a shared chemical. They need not mean that one gene acts on the other.

KCNQ5 is affected by 17beta-estradiol [PMID 22574217]; 2-palmitoylglycerol [PMID 37199045]; 4,4'-sulfonyldiphenol [PMID 31601247]; CGP 52608 [PMID 28238834]; N-acetyl-L-cysteine [PMID 31004932]; O-methyleugenol [PMID 32234424]; acrylamide [PMID 16904708]; aflatoxin B1 [PMID 27153756]; all-trans-retinoic acid [PMID 21934132, 33167477]; aristolochic acid A [PMID 33212167]; benzo[a]pyrene [PMID 27901495, 30157460, 30453624]; benzo[a]pyrene diol epoxide I [PMID 20382639]; bis(2-ethylhexyl) phthalate [PMID 31163220]; bisphenol F [PMID 31601247]; cadmium atom [PMID 35301059, 37325564]; ethyl methanesulfonate [PMID 23649840]; formaldehyde [PMID 23649840]; fulvestrant [PMID 31601247]; hydrogen peroxide [PMID 20044591]; methyl methanesulfonate [PMID 23649840]; paracetamol [PMID 29067470]; pesticide [PMID 30248838]; potassium chromate [PMID 22714537]; sodium arsenite [PMID 22714537, 31004932, 37682722]; sunitinib [PMID 31533062].
KCNQ5 is affected by valproic acid [PMID 28001369].
KCNQ5 is in a complex with KCNQ3 [PMID 12890507]; RORA.